MIR200A (microRNA 200a)
Signalling relations curated in SPIKE. Organism: Homo sapiens.

- Member of: mir-8 (family)
- Downstream: MIR200A inhibits (-) ERBIN. Luciferase activity assay [Hyun 2009, PMID 20005803]
- Downstream: MIR200A inhibits (-) ELMO2. Luciferase activity assay [Hyun 2009, PMID 20005803]
- Downstream: MIR200A inhibits (-) WDR37. Luciferase activity assay [Hyun 2009, PMID 20005803]
- Downstream: MIR200A inhibits (-) ZFPM2. Luciferase activity assay [Hyun 2009, PMID 20005803]
- Downstream: MIR200A inhibits (-) KLHL20. Luciferase activity assay [Hyun 2009, PMID 20005803]
- Downstream: MIR200A inhibits (-) BAP1. Luciferase activity assay [Hyun 2009, PMID 20005803]
- Downstream: MIR200A inhibits (-) PTPRD. Luciferase activity assay [Hyun 2009, PMID 20005803]
- Downstream: MIR200A inhibits (-) CTNNB1. Luciferase activity assay [Saydam 2009, PMID 19703993]
- Downstream: MIR200A inhibits (-) ZEB2. activity assay [Gregory 2008, PMID 18376396] [Kent 2009, PMID 20037478]
- Downstream: MIR200A inhibits (-) ZEB1. activity assay [Gregory 2008, PMID 18376396]